EC 3.1.2.12: S-formylglutathione hydrolase

Reaction catalysed:
- S-formylglutathione + H2O = formate + glutathione + H(+)
Comments:
- Also hydrolyzes S-acetylglutathione, more slowly.
Class: Hydrolases (EC 3.-.-.-) > Acting on ester bonds (EC 3.1.-.-) > Thiolester hydrolases (EC 3.1.2.-)
Rhea reactions: S-formylglutathione + H2O = formate + glutathione + H(+) (RHEA:14961)

Swiss-Prot proteins (38 in 26 organisms):
- Arabidopsis thaliana (Mouse-ear cress): SFGH (Q8LAS8)
- Bos taurus (Bovine): ESD (Q08E20)
- Escherichia coli (strain ATCC 8739 / DSM 1576 / NBRC 3972 / NCIMB 8545 / WDCM 00012 / Crooks): frmB (B1J086), yeiG (B1IYB5)
- Escherichia coli (strain K12 / DH10B): frmB (B1XEU8), yeiG (B1X7P2)
- Escherichia coli (strain K12): frmB (P51025), yeiG (P33018)
- Escherichia coli (strain SMS-3-5 / SECEC): frmB (B1LIP0), yeiG (B1LKQ1)
- Escherichia coli (strain UTI89 / UPEC): frmB (Q1RFI8), yeiG (Q1R9R8)
- Escherichia coli O139:H28 (strain E24377A / ETEC): frmB (A7ZIA3), yeiG (A7ZNX7)
- Escherichia coli O157:H7: frmB (Q8X5J5), yeiG (Q8X635)
- Escherichia coli O1:K1 / APEC: frmB (A1A834), yeiG (A1AD14)
- Escherichia coli O6:H1 (strain CFT073 / ATCC 700928 / UPEC): frmB (Q8FKG2), yeiG (Q8FFU3)
- Escherichia coli O6:K15:H31 (strain 536 / UPEC): frmB (Q0TKS8), yeiG (Q0TFT6)
- Escherichia coli O9:H4 (strain HS): frmB (A7ZX03), yeiG (A8A215)
- Haemophilus influenzae (strain ATCC 51907 / DSM 11121 / KW20 / Rd): HI_0184 (P44556)
- Homo sapiens (Human): ESD (P10768)
- Mus musculus (Mouse): Esd (Q9R0P3)
- Paracoccus denitrificans (strain Pd 1222): fghA (A1AXZ2)
- Rattus norvegicus (Rat): Esd (B0BNE5)
- Saccharomyces cerevisiae (strain ATCC 204508 / S288c) (Baker's yeast): YJL068C (P40363)
- Shigella boydii serotype 4 (strain Sb227): yeiG (Q31YW2)
- Shigella dysenteriae serotype 1 (strain Sd197): yeiG (Q32EQ3)
- Shigella flexneri serotype 5b (strain 8401): yeiG (Q0T2X0)
- Shigella sonnei (strain Ss046): frmB (Q3Z551), yeiG (Q3Z052)
- Staphylococcus aureus (strain NCTC 8325 / PS 47): frmB (Q2FUY3)
- Staphylococcus aureus (strain Newman): frmB (A0A0H3KFB7)
- Sus scrofa (Pig): ESD (Q9GJT2)
